Isopentenyl diphosphate biosynthesis via DXP pathway in Bradyrhizobium sp. (strain BTAi1 / ATCC BAA-1182)

Class: Isoprenoid biosynthesis

Sub-pathway: isopentenyl diphosphate from 1-deoxy-D-xylulose 5-phosphate
Step 1 of 6: 1-deoxy-D-xylulose 5-phosphate reductoisomerase, gene dxr (BBta_4511), UniProt A5EK49, EC 1.1.1.267
  1-deoxy-D-xylulose 5-phosphate + NADPH + H(+) => 2-C-methyl-D-erythritol 4-phosphate + NADP(+) [RHEA:13717]
  Cofactors: Mg(2+), Mn(2+)
  Evidence for the pathway: by sequence model
Step 2 of 6: Bifunctional enzyme IspD/IspF, gene ispDF (BBta_4067), UniProt A5EIY9, EC 2.7.7.60, 4.6.1.12
  2-C-methyl-D-erythritol 4-phosphate + CTP + H(+) = 4-CDP-2-C-methyl-D-erythritol + diphosphate [RHEA:13429]
  4-CDP-2-C-methyl-D-erythritol 2-phosphate = 2-C-methyl-D-erythritol 2,4-cyclic diphosphate + CMP [RHEA:23864]
  Cofactors: a divalent metal cation
  Function: Bifunctional enzyme that catalyzes the formation of 4-diphosphocytidyl-2-C-methyl-D-erythritol from CTP and 2-C-methyl-D-erythritol 4-phosphate (MEP) (IspD), and catalyzes the conversion of 4-diphosphocytidyl-2-C-methyl-D-erythritol 2-phosphate (CDP-ME2P) to 2-C-methyl-D-erythritol 2,4-cyclodiphosphate (ME-CPP) with a corresponding release of cytidine 5-monophosphate (CMP) (IspF).
  Evidence for the pathway: by sequence model
Step 3 of 6: 4-diphosphocytidyl-2-C-methyl-D-erythritol kinase, gene ispE (BBta_2348), UniProt A5EEC6, EC 2.7.1.148
  4-CDP-2-C-methyl-D-erythritol + ATP = 4-CDP-2-C-methyl-D-erythritol 2-phosphate + ADP + H(+) [RHEA:18437]
  Evidence for the pathway: by sequence model
Step 4 of 6: Bifunctional enzyme IspD/IspF, gene ispDF (BBta_4067), UniProt A5EIY9, EC 2.7.7.60, 4.6.1.12
  2-C-methyl-D-erythritol 4-phosphate + CTP + H(+) = 4-CDP-2-C-methyl-D-erythritol + diphosphate [RHEA:13429]
  4-CDP-2-C-methyl-D-erythritol 2-phosphate = 2-C-methyl-D-erythritol 2,4-cyclic diphosphate + CMP [RHEA:23864]
  Cofactors: a divalent metal cation
  Evidence for the pathway: by sequence model
Step 5 of 6: 4-hydroxy-3-methylbut-2-en-1-yl diphosphate synthase (flavodoxin), gene ispG (BBta_7633), UniProt A5ETI5, EC 1.17.7.3
  (2E)-4-hydroxy-3-methylbut-2-enyl diphosphate + oxidized [flavodoxin] + H2O + 2 H(+) = 2-C-methyl-D-erythritol 2,4-cyclic diphosphate + reduced [flavodoxin] [RHEA:43604]
  Cofactors: [4Fe-4S] cluster
  Function: Converts 2C-methyl-D-erythritol 2,4-cyclodiphosphate (ME-2,4cPP) into 1-hydroxy-2-methyl-2-(E)-butenyl 4-diphosphate.
  Evidence for the pathway: by sequence model
